Organism: Homo sapiens

Regulation collected from pathway and interaction resources:
1. CEBPA (CCAAT/enhancer-binding protein alpha) induces transcription of [this gene product] [ExTRI, GEREDB, NTNU.Curated, TransmiR; PMID 16325577, 20018373, 17482553]
2. RUNX1 (Runt-related transcription factor 1) represses transcription of [this gene product] [TransmiR; PMID 17996649, 24332853, 25612891]
3. NFIA (Nuclear factor 1 A-type) activates (majority of sources) or inhibits [this gene product] [ExTRI, TransmiR; PMID 16325577, 10831836]
4. RUNX1T1 (Protein CBFA2T1) represses transcription of [this gene product] [TransmiR; PMID 17996649, 25612891]
5. SPI1 (Transcription factor PU.1) induces transcription of [this gene product] [GEREDB, TransmiR; PMID 19059913, 17482553]
6. TAL1 (T-cell acute lymphocytic leukemia protein 1) activates (majority of sources) or inhibits [this gene product] [TransmiR; PMID 23448994, 23857984]
7. CEBPB (CCAAT/enhancer-binding protein beta) induces transcription of [this gene product] [TransmiR; PMID 25867276]
8. DPF2 (Zinc finger protein ubi-d4) represses transcription of [this gene product] [TransmiR; PMID 24332853]
9. E2F1 (Transcription factor E2F1) represses transcription of [this gene product] [ExTRI, NTNU.Curated, TransmiR; PMID 20029046]
10. HEY1 (Hairy/enhancer-of-split related with YRPW motif protein 1) represses transcription of [this gene product] [TransmiR; PMID 26838552]
11. NOTCH1 (Neurogenic locus notch homolog protein 1) induces transcription of [this gene product] [TransmiR; PMID 24727676]
12. NOTCH3 (Neurogenic locus notch homolog protein 3) induces transcription of [this gene product] [TransmiR; PMID 24727676]
13. PRDM1 (PR domain zinc finger protein 1) represses transcription of [this gene product] [TransmiR; PMID 26655851]
14. RELA (Transcription factor p65) induces transcription of [this gene product] [TransmiR; PMID 24727676]
15. TWIST1 (Twist-related protein 1) induces transcription of [this gene product] [TransmiR; PMID 21628394]

Target: hsa-miR-223-3p
Identifier: MIMAT0000280